# References for The Babesia bovis 10 TMS Secreted Membrane Protein (Bb-Mtm) Family (TC 9.B.409)

Hakimi, H., T.J. Templeton, M. Sakaguchi, J. Yamagishi, S. Miyazaki, K. Yahata, T. Uchihashi, S.I. Kawazu, O. Kaneko, and M. Asada. (2020). Novel Babesia bovis exported proteins that modify properties of infected red blood cells. PLoS Pathog 16: e1008917.